cythioate
Canis lupus familiaris, Comparative Toxicogenomics Database, MeSH C014439

Cythioate results in decreased activity of protein:
- ACHE (PMID 89824)
